punarnavine
Mus musculus, Comparative Toxicogenomics Database, MeSH C526689

Punarnavine results in decreased localization of protein:
- Atf2, Creb1, Fos, Nfkb1, Rel, Rela (PMID 20192578)

Punarnavine results in decreased expression of mRNA:
- Mapk1, Mapk3, Mmp2, Mmp9, Vegfa (PMID 19171408)
- Bcl2 (PMID 20192578)

Punarnavine results in decreased expression of protein:
- Il1b, Il6, Tnf (PMID 18075866)
- Mmp2, Mmp9 (PMID 19171408)

Punarnavine results in increased expression of mRNA:
- Casp3, Trp53 (PMID 20192578)
- Timp1 (PMID 18075866)

Punarnavine results in increased expression of protein:
- Ifng, Il2, Timp1 (PMID 18075866)

Effects on cell and tissue processes:
- punarnavine results in decreased angiogenesis (PMID 24060680)
